Candidate Homo sapiens genes, from OCR of the figure and alias matching: VPS29, VPS35, VPS72

Caption: Detailed representation of the interactions between the components of the gene network. The term “mixed interaction” is used to denote the presence of both types, congruent interactions and interactions whereby genes encoding the components of the complexes are both congruent and at the same time synthetically lethal, none of the types being predominant (see embedded tables for details). Numbers represent the raw values for synthetic lethality profile similarity (i.e., the number of genes in genetic interaction with both of the genes) and were obtained with the bioPixie tool (Myers et al. , http://pixie.princeton.edu/pixie). (SYN-LETH synthetic lethality)
Paper: Genetic interactions between a phospholipase A2 and the Rim101 pathway components in S. cerevisiae reveal a role for this pathway in response to changes in membrane composition and shape. M. Mattiazzi, et al. Mol Genet Genomics. 2010 Jun;283(6):519-530. PMC2872012, Fig. 5
Pathway figure: Detailed representation of the interactions between the components of the gene network
